OptFlux repository model iCyc792: Propanoate metabolism
Organism: an organism that the file does not name
5 reactions and 5 genes.
The model file names no subsystems; reactions are grouped by the subsystem or pathway that their identifiers have in BiGG, VMH, KEGG or MetaCyc, so a group may be only a fragment of its pathway.

1. 2-Hydroxybutyrate:NAD+ oxidoreductase, EC 1.1.1.27
   NAD + 2-Hydroxybutyrate <=> NADH + H+ + 2-Oxobutyrate  (cytosol)
   Genes: PCC7424_3778

2. Acetyl-CoA:formate C-acetyltransferase, EC 2.3.1.54
   CoA + 2-Oxobutyrate <=> Formate + Propionyl-CoA  (cytosol)
   Genes: PCC7424_2838

3. acetyl-CoA:phosphate acetyltransferase, EC 2.3.1.8
   Phosphate + Propionyl-CoA => CoA + Propionyl phosphate  (cytosol)
   Genes: PCC7424_4809

4. ATP:acetate phosphotransferase, EC 2.7.2.1
   ATP + Propionate <=> ADP + Propionyl phosphate  (cytosol)
   Genes: PCC7424_3504

5. Glycerone-phosphate phospho-lyase, EC 4.2.3.3
   Glycerone-phosphate => H+ + Phosphate + 2-Oxopropanal  (cytosol)
   Genes: PCC7424_0227

Genes: PCC7424_4809, PCC7424_3778, PCC7424_3504, PCC7424_0227, PCC7424_2838